Pgk2 (MGI:MGI:97563)
Organism: Mus musculus
Type: Gene Ontology causal activity model

Annotated activities:
- Pgk2 acts causally upstream of or within flagellated sperm motility [PMID 19759366]
- Pgk2 acts causally upstream of or within glycolytic process [PMID 2823118]
- Pgk2 acts causally upstream of or within glycolytic process (occurs in sperm) [PMID 19759366]
- Pgk2 has phosphoglycerate kinase activity [PMID 2823118]
- Pgk2 has phosphoglycerate kinase activity; occurs in sperm [PMID 19759366]
Other statements:
- Pgk2 (located in cilium (part of sperm)) [PMID 16687649]
- Pgk2 (located in sperm fibrous sheath (part of sperm)) [PMID 16687649]